Pathway: XMP biosynthesis via de novo pathway
Organism: Caenorhabditis elegans

Class: Purine metabolism

Sub-pathway: XMP from IMP
Step 1 of 1: Inosine-5'-monophosphate dehydrogenase, gene T22D1.3, UniProt Q9GZH3, EC 1.1.1.205
  IMP + NAD(+) + H2O = XMP + NADH + H(+) [RHEA:11708]
  Cofactors: K(+)
  Regulation: Mycophenolic acid (MPA) is a non-competitive inhibitor that prevents formation of the closed enzyme conformation by binding to the same site as the amobile flap. In contrast, mizoribine monophosphate (MZP) is a competitive inhibitor that induces the closed conformation. MPA is a potent inhibitor of mammalian IMPDHs but a poor inhibitor of the bacterial enzymes. MZP is a more potent inhibitor of bacterial IMPDH.
  Location: Cytoplasm
  Evidence for the pathway: by sequence model
